Ascorbic acid, thiamine chloride hydrochloride, pyridoxine hydrochloride, riboflavin sodium phosphate, nicotinamide and panthenol
KEGG drug D07851
Also called: C para (TN)

[Properties]
Component: Ascorbic acid, Thiamine chloride hydrochloride, Pyridoxine hydrochloride, Riboflavin sodium phosphate, Nicotinamide, Panthenol

[Efficacy]
Supplement (vitamin complex)

[Classification]
Therapeutic category of drugs in Japan > 3  Agents affecting metabolism > 31  Vitamins > 317  Multivitamin preparations > 3179  Others

[Comment]
Therapeutic category: 3179
Product: D07851<JP>

[Cross-references]
PubChem: 96024547
